NADH peroxidase
EC 1.11.1.1
Class: Oxidoreductases > Acting on a peroxide as acceptor > Peroxidases
Systematic name: NADH:hydrogen-peroxide oxidoreductase
Also called: DPNH peroxidase; NAD peroxidase; diphosphopyridine nucleotide peroxidase; NADH-peroxidase; nicotinamide adenine dinucleotide peroxidase; NADH2 peroxidase

## Reaction
  NADH + H+ + H2O2 = NAD+ + 2 H2O

## Reactions in KEGG
  Hydrogen peroxide + NADH + H+ <=> NAD+ + 2 H2O (R00090)

## Substrates
  NADH; H+; H2O2

## Products
  NAD+; H2O

## Comment
  A flavoprotein (FAD). Ferricyanide, quinones, etc., can replace H2O2.

## Orthologs
  NADH peroxidase (npr, K05910)

## History
  EC 1.11.1.1 created 1961

## References
  Domagk GF and Horecker BL. Fructose and erythrose metabolism in Alcaligenes faecalis. Arch Biochem Biophys 109:342-349 (1965)
  Mizushima S and Kitahara K. Purification and properties of DPNH peroxidase in Lactobacillus casei. J Gen Appl Microbiol 8:56-62 (1962)
  Walker GA and Kilgour GL. Pyridine nucleotide oxidizing enzymes of Lactobacillus casei. II. Oxidase and peroxidase. Arch Biochem Biophys 111:534-9 (1965) PMID:4285876
